A KEGG ortholog group

Functional classification
KEGG Orthology (KO) > Brite Hierarchies > Protein families: signaling and cellular processes > Transporters
KEGG Orthology (KO) > Brite Hierarchies > Protein families: signaling and cellular processes > Bacterial toxins
Transporters > Other transporters > Pores ion channels
Bacterial toxins > Type II toxins: Membrane damaging toxins > Pore-forming toxins, RTX

The ortholog described above: hemolysin A
KEGG ortholog K11005
Symbol: hlyA

Cross-references
COG: COG2931
TC: 1.C.11

References
Ludwig A et al. Analysis of the in vivo activation of hemolysin (HlyA) from Escherichia coli. J Bacteriol 178:5422-30 (1996) PMID:8808931
